ModelSEED model template for mycobacteria. Each reaction is followed by the functional roles that bring it into a model.

NADP + Geissoschizine <=> NADPH + 4,21-Dehydrogeissoschizine (rxn02722; conditional)
4,21-Dehydrogeissoschizine <=> H+ + Cathenamine (rxn04078; gapfilling)
NADPH + 2 H+ + Cathenamine <=> NADP + Ajmalicine (rxn04079; gapfilling)
H2O + Polyneuridine aldehyde <=> CO2 + Methanol + 16-Epivellosimine (rxn04058; conditional)
16-Epivellosimine <=> Vellosimine (rxn04059; gapfilling)
NADP + Sarpagan-17-ol <=> NADPH + H+ + Vellosimine (rxn04060; conditional)
  requires: vellosimine dehydrogenase (EC 1.1.1.273)
NADPH + O2 + 2 H+ + Sarpagan-17-ol <=> H2O + NADP + Sarpagine (rxn04061; conditional)
Dialdehyde <=> H2O + 4,21-Dehydrocorynantheine aldehyde (rxn04077; gapfilling)
4,21-Dehydrocorynantheine aldehyde <=> 4,21-Dehydrogeissoschizine (rxn04057; gapfilling)
4,21-Dehydrogeissoschizine <=> 19-epi-Cathenamine (rxn04104; gapfilling)
NADPH + H+ + 19-epi-Cathenamine <=> NADP + 19-epi-Ajmalicine (rxn04105; gapfilling)
NADP + 1,2-Dihydrovomilenine <=> NADPH + H+ + Vomilenine (rxn04108; conditional)
NADPH + 2 H+ + Cathenamine <=> NADP + Tetrahydroalstonine (rxn04080; gapfilling)

These steps belong to the pathway Indole alkaloid biosynthesis.